A mathematical model

Component concentrations
  values: HCO3_int = 1 mM, HCO3_ext = 1 mM, Cl_int = 0 mM, Cl_ext = 0 mM
  d(HCO3_int)/dtime = 1
  d(HCO3_ext)/dtime = 1
  d(Cl_int)/dtime = 0
  d(Cl_ext)/dtime = 0

This is Weinstein_2000_AE1 (CellML model, repository ModelEngineering/ExplorerSB).

Publication: PMID 10894785

This is the CellML description of the Weinstein 2000 quantitative model of AE1 (Cl/HCO3 exchanger)
renal ion transport kidney medullary collecting duct